LINC00677 (Homo sapiens): relations recorded in Comparative Toxicogenomics Database

LINC00677 is affected by S-(1,2-dichlorovinyl)-L-cysteine [PMID 35811015]; lipopolysaccharide [PMID 35811015].